Pathway figure: Ophiopogonin B alleviates cisplatin resistance of lung cancer cells by inducing Caspase-1/GSDMD dependent pyroptosis
Paper: Ophiopogonin B alleviates cisplatin resistance of lung cancer cells by inducing Caspase-1/GSDMD dependent pyroptosis. Ziyu Cheng, et al. J Cancer. 2022;13(2):715-727. PMC8771518, F7
Candidate Homo sapiens genes, from OCR of the figure and alias matching: NLRP3, IL1B, GSDMD

Caption: Schematic diagram of mechanism of this research. OP-B induced A549/DDP cells pyroptosis by Caspase-1/GSDMD signal pathway.
